Pathway figure: Proposed interaction and intermediates exchange between phospholipids pathway and galactolipid pathway in maize under NaHCO3 (100 mmol)
Paper: The Adjustment of Membrane Lipid Metabolism Pathways in Maize Roots Under Saline–Alkaline Stress. Xiaoxuan Xu, et al. Front Plant Sci. 2021;12:635327. PMC8006331, F9
Possible Homo sapiens genes, matched automatically to the figure's text: RAN

Caption: The proposed interaction and intermediates exchange between phospholipids pathway and galactolipid pathway in maize under NaHCO3 (100 mmol). The glycerolipid synthesis pathways were depicted, and the involving genes and lipid metabolites were symbolized. The relative change of lipid molecular species was marked as arrows. Red and blue arrows indicate increased and decreased lipid metabolites, respectively. The colored and bold lines represent activated steps by NaHCO3 (100 mmol).
